Med12l (MGI:MGI:2139916)
Organism: Mus musculus
Type: Gene Ontology causal activity model

Annotated activities:
- Med12l has transcription factor binding; input Sox10 [physical interaction: PMID 23575864]